Kinetic measurements of one enzymatic reaction
Medicago sativa: enzyme. Source: Reaction mechanism of chalcone isomerase. pH dependence, diffusion control, and product binding differences (PMID 11698411).
  - forward direction
Medicago sativa: chalcone isomerase (EC 5.5.1.6), CHI1 (P28012). Source: Reaction mechanism of chalcone isomerase. pH dependence, diffusion control, and product binding differences (PMID 11698411).
  - forward direction; rate law Michaelis-Menten; recombinant; pH 7.5, 25 °C; kcat 1.535 ± 0.3417 s^-1, concentration(4,2'-Dihydroxychalcone) 2e-06 to 5e-05 M, kcat/Km(4,2'-Dihydroxychalcone) 3.61e+04 M^-1 s^-1, Km(4,2'-Dihydroxychalcone) 4.25e-05 ± 5.3e-06 M
Medicago sativa: chalcone isomerase (EC 5.5.1.6), CHI1 (P28012). Source: Role of hydrogen bonds in the reaction mechanism of chalcone isomerase (PMID 11955065).
  - forward direction
  values for mutant T48S, pH 7.5, 25.0 °C: Km(4,2'-Dihydroxychalcone) 5.6e-05 M, kcat(4,2'-Dihydroxychalcone) 0.9017 s^-1, kcat/Km(4,2'-Dihydroxychalcone) 1.61e+04 M^-1 s^-1
  values for mutant T48A, pH 7.5, 25.0 °C: Km(4,2'-Dihydroxychalcone) 4.64e-05 M, kcat(4,2'-Dihydroxychalcone) 0.004667 s^-1, kcat/Km(4,2'-Dihydroxychalcone) 101 M^-1 s^-1
  values for mutant Y106F, pH 7.5, 25.0 °C: Km(4,2'-Dihydroxychalcone) 4.69e-05 M, kcat(4,2'-Dihydroxychalcone) 0.8917 s^-1, kcat/Km(4,2'-Dihydroxychalcone) 1.9e+04 M^-1 s^-1
  values for mutant N113A, pH 7.5, 25.0 °C: Km(4,2'-Dihydroxychalcone) 5.25e-05 M, kcat(4,2'-Dihydroxychalcone) 5.717 s^-1, kcat/Km(4,2'-Dihydroxychalcone) 1.09e+05 M^-1 s^-1
  values for mutant T190A, pH 7.5, 25.0 °C: Km(4,2'-Dihydroxychalcone) 5.59e-05 M, kcat(4,2'-Dihydroxychalcone) 3.75 s^-1, kcat/Km(4,2'-Dihydroxychalcone) 6.71e+04 M^-1 s^-1

Reaction: 4,2'-Dihydroxychalcone <-> 4'-Hydroxyflavanone (SABIO-RK)
MetaNetX Reaction: MNXR132079